Organism: Homo sapiens

Receptors in cell-cell communication lists:
1. GRIA1 (Glutamate receptor 1): listed by OmniPath ligrecextra; PMID 24155668, 14612154
2. GRIA2 (Glutamate receptor 2): listed by OmniPath ligrecextra; PMID 24155668, 14612154
3. GRIA3 (Glutamate receptor 3): listed by OmniPath ligrecextra; PMID 24155668, 14612154
4. GRIA4 (Glutamate receptor 4): listed by OmniPath ligrecextra; PMID 24155668, 14612154
5. GRIK1 (Glutamate receptor ionotropic, kainate 1): listed by OmniPath ligrecextra; PMID 24155668, 14612154
6. GRIK1+GRIK4: listed by OmniPath ligrecextra; PMID 31776169, 32594024, 24155668
7. GRIK1+GRIK5: listed by OmniPath ligrecextra; PMID 31776169, 32594024, 24155668
8. GRIK2 (Glutamate receptor ionotropic, kainate 2): listed by OmniPath ligrecextra; PMID 24155668, 14612154
9. GRIK2+GRIK4: listed by OmniPath ligrecextra; PMID 31776169, 32594024, 24155668
10. GRIK2+GRIK5: listed by OmniPath ligrecextra; PMID 31776169, 32594024, 24155668
11. GRIK3 (Glutamate receptor ionotropic, kainate 3): listed by OmniPath ligrecextra; PMID 24155668, 14612154
12. GRIK3+GRIK4: listed by OmniPath ligrecextra; PMID 31776169, 32594024, 24155668
13. GRIK3+GRIK5: listed by OmniPath ligrecextra; PMID 31776169, 32594024, 24155668
14. GRIN1+GRIN2A: listed by OmniPath ligrecextra; PMID 31776169, 32594024, 24155668
15. GRIN1+GRIN2B: listed by OmniPath ligrecextra; PMID 31776169, 32594024, 24155668
16. GRIN1+GRIN2C: listed by OmniPath ligrecextra; PMID 31776169, 32594024, 24155668
17. GRIN1+GRIN2D: listed by OmniPath ligrecextra; PMID 31776169, 32594024, 24155668
18. GRM1 (Metabotropic glutamate receptor 1): listed by OmniPath ligrecextra; PMID 24155668, 14612154
19. GRM2 (Metabotropic glutamate receptor 2): listed by OmniPath ligrecextra; PMID 24155668, 14612154
20. GRM3 (Metabotropic glutamate receptor 3): listed by OmniPath ligrecextra; PMID 24155668, 14612154
21. GRM4 (Metabotropic glutamate receptor 4): listed by OmniPath ligrecextra; PMID 24155668, 14612154
22. GRM5 (Metabotropic glutamate receptor 5): listed by OmniPath ligrecextra; PMID 24155668, 14612154
23. GRM6 (Metabotropic glutamate receptor 6): listed by OmniPath ligrecextra; PMID 24155668, 14612154
24. GRM7 (Metabotropic glutamate receptor 7): listed by OmniPath ligrecextra; PMID 24155668, 14612154
25. GRM8 (Metabotropic glutamate receptor 8): listed by OmniPath ligrecextra; PMID 24155668, 14612154

Ligand: GLS2+SLC17A7